MNXR200318: protein O-GlcNAc transferase

Reaction: UDP (MNXM1102128) + an N-acetyl-D-glucosaminyl-L-serine-[protein] (MNXM1563177) + H(+) (MNXM1) = UDP-N-acetyl-alpha-D-glucosamine (MNXM1104529) + a [protein]-L-serine (MNXM728742)
Mass and charge balanced.
EC numbers: 2.4.1.255 (protein O-GlcNAc transferase)

The same reaction in each source database:
- MetaCyc RXN-23830: UDP-N-acetyl-alpha-D-glucosamine + a [protein]-L-serine => UDP + an N-acetyl-D-glucosaminyl-L-serine-[protein] + H+
